Relations of Homo sapiens KIAA0586 in Comparative Toxicogenomics Database, through Pathway Commons

KIAA0586 is affected by (-)-epigallocatechin 3-gallate [PMID 22079256]; Delta(9)-tetrahydrocannabinol [PMID 29691375]; all-trans-retinoic acid [PMID 33167477]; atrazine [PMID 22378314]; benzo[a]pyrene [PMID 30157460]; bisphenol A [PMID 31601247]; caffeine [PMID 35688186]; copper(II) sulfate [PMID 19549813]; coumestrol [PMID 19167446]; cyclosporin A [PMID 27989131]; doxorubicin [PMID 29803840]; fulvestrant [PMID 31601247]; hydralazine [PMID 17183730]; lead(0) [PMID 28903495]; potassium chromate [PMID 22079256]; sodium arsenite [PMID 29319823]; urethane [PMID 28818685]; valproic acid [PMID 17183730, 29154799].